Pathway: protein lipoylation via endogenous pathway
Organism: Shouchella clausii (strain KSM-K16) (Alkalihalobacillus clausii)

Class: Protein modification

Sub-pathway: protein N(6)-(lipoyl)lysine from octanoyl-[acyl-carrier-protein]
Member: Lipoyl synthase, gene lipA (ABC2950), UniProt Q5WDS6, EC 2.8.1.8
  [[Fe-S] cluster scaffold protein carrying a second [4Fe-4S](2+) cluster] + N(6)-octanoyl-L-lysyl-[protein] + 2 oxidized [2Fe-2S]-[ferredoxin] + 2 S-adenosyl-L-methionine + 4 H(+) = [[Fe-S] cluster scaffold protein] + N(6)-[(R)-dihydrolipoyl]-L-lysyl-[protein] + 4 Fe(3+) + 2 hydrogen sulfide + 2 5'-deoxyadenosine + 2 L-methionine + 2 reduced [2Fe-2S]-[ferredoxin] [RHEA:16585]
  Cofactors: [4Fe-4S] cluster
  Location: Cytoplasm
  Function: Catalyzes the radical-mediated insertion of two sulfur atoms into the C-6 and C-8 positions of the octanoyl moiety bound to the lipoyl domains of lipoate-dependent enzymes, thereby converting the octanoylated domains into lipoylated derivatives.
  Evidence for the pathway: by sequence model
